# Slc32a1+Gad1
Organism: Mus musculus

Receptors in cell-cell communication lists:
1. Gabbr1 (Gamma-aminobutyric acid type B receptor subunit 1): listed by CellChatDB v2; GABA-B signalling; non-protein signaling; PMID 32871173, 30541966
2. Gabbr2 (Gamma-aminobutyric acid type B receptor subunit 2): listed by CellChatDB v2; GABA-B signalling; non-protein signaling; PMID 32871173, 30541966
3. Gabra1+Gabrb2: listed by CellChatDB v2; GABA-A signalling; non-protein signaling; PMID 34417930, 23038269
4. Gabra1+Gabrb2+Gabrd: listed by CellChatDB v2; GABA-A signalling; non-protein signaling; PMID 34417930, 23038269
5. Gabra1+Gabrb2+Gabrg2: listed by CellChatDB v2; GABA-A signalling; non-protein signaling; PMID 34417930, 23038269
6. Gabra1+Gabrb3: listed by CellChatDB v2; GABA-A signalling; non-protein signaling; PMID 34417930, 23038269
7. Gabra1+Gabrb3+Gabrg2: listed by CellChatDB v2; GABA-A signalling; non-protein signaling; PMID 34417930, 23038269
8. Gabra2+Gabrb3+Gabrg2: listed by CellChatDB v2; GABA-A signalling; non-protein signaling; PMID 34417930, 23038269
9. Gabra3+Gabrb3+Gabre: listed by CellChatDB v2; GABA-A signalling; non-protein signaling; PMID 34417930, 23038269
10. Gabra3+Gabrb3+Gabrg2: listed by CellChatDB v2; GABA-A signalling; non-protein signaling; PMID 34417930, 23038269
11. Gabra3+Gabrb3+Gabrq: listed by CellChatDB v2; GABA-A signalling; non-protein signaling; PMID 34417930, 23038269
12. Gabra4+Gabrb2+Gabrd: listed by CellChatDB v2; GABA-A signalling; non-protein signaling; PMID 34417930, 23038269
13. Gabra4+Gabrb3+Gabrd: listed by CellChatDB v2; GABA-A signalling; non-protein signaling; PMID 34417930, 23038269
14. Gabra4+Gabrb3+Gabrg2: listed by CellChatDB v2; GABA-A signalling; non-protein signaling; PMID 34417930, 23038269
15. Gabra5+Gabrb3+Gabrg2: listed by CellChatDB v2; GABA-A signalling; non-protein signaling; PMID 34417930, 23038269
16. Gabra6+Gabrb3+Gabrd: listed by CellChatDB v2; GABA-A signalling; non-protein signaling; PMID 34417930, 23038269
17. Gabra6+Gabrb3+Gabrg2: listed by CellChatDB v2; GABA-A signalling; non-protein signaling; PMID 34417930, 23038269